geranylgeranyl diphosphate:sn-glyceryl phosphate geranylgeranyltransferase
KEGG reaction R04158

## Equation
Geranylgeranyl diphosphate + sn-Glycerol 1-phosphate <=> Diphosphate + 3-(O-Geranylgeranyl)-sn-glycerol 1-phosphate

## Compounds
  Diphosphate (C00013, H4P2O7)
  Geranylgeranyl diphosphate (C00353, C20H36O7P2)
  sn-Glycerol 1-phosphate (C00623, C3H9O6P)
  3-(O-Geranylgeranyl)-sn-glycerol 1-phosphate (C04590, C23H41O6P)

## Substrate-product pairs
  sn-Glycerol 1-phosphate / 3-(O-Geranylgeranyl)-sn-glycerol 1-phosphate (RC01091)

## Pathways
  Glycerophospholipid metabolism (map00564)
  Biosynthesis of secondary metabolites (map01110)

## Enzymes
  phosphoglycerol geranylgeranyltransferase (EC 2.5.1.41)

## Orthologs
  phosphoglycerol geranylgeranyltransferase (K17104)

## Cross-references
  RHEA: 23407
